MNXR131279: monocyclic monoterpene ketone monooxygenase

Reaction: (1R,4S)-menthone (MNXM1107651) + O2 (MNXM735438) + NADPH (MNXM738702) = (4R,7S)-7-Isopropyl-4-methyl-2-oxo-oxepanone (MNXM165297) + NADP(+) (MNXM5) + H2O (WATER)
Not balanced or not checked.
EC numbers: 1.14.13.105 (monocyclic monoterpene ketone monooxygenase)

The same reaction in each source database:
- SABIO-RK 12386: H+ + NADPH + O2 + (1R,4S)-Menthone = H2O + NADP+ + (4R,7S)-7-Isopropyl-4-methyl-2-oxo-oxepanone
